Relations of Homo sapiens ACE in Comparative Toxicogenomics Database, through Pathway Commons
This database curates links between chemicals and genes. Its gene-to-gene pairs are inferred by rule, often only because both genes are linked to the same chemical, so the cited papers may not show a direct effect.

ACE catalyses a step that precedes the step catalysed by ABCC4 [PMID 14738173, 22155354, 27659809]; APP [PMID 14738173, 28721267]; CGA [PMID 14738173, 21251947, 25016925]; CYP4A11 [PMID 14738173, 23747687]; EGFR [PMID 14738173, 16213893]; F2 [PMID 14738173, 26385185]; IL1B [PMID 11882577, 12681956, 14738173, 15180920, 17605605, 21878375 and 2 more]; IL4 [PMID 14738173, 19767084, 23688403]; PLA2G4A [PMID 14738173, 20850495]; PTGS2 [PMID 14738173, 18187276, 20850495, 21913898]; TNF [PMID 14738173, 16784723, 17192516, 18549505, 21334316, 32613688].
ACE changes the state of ATF1 [PMID 12164941, 14738173]; ATF3 [PMID 14738173, 30409902]; BAX [PMID 14738173]; CASP3 [PMID 14738173, 25094029]; CASP9 [PMID 14738173, 25094029]; CCL2 [PMID 14738173, 21913898]; CCL3 [PMID 14738173, 21913898]; CCL4 [PMID 14738173, 21913898]; CREB1 [PMID 12164941, 14738173]; CXCL10 [PMID 14738173, 21913898]; CXCL8 [PMID 14738173, 17709599, 18832182, 21533553, 23526216]; CYP19A1 [PMID 14738173, 19001523, 20351196, 30409902]; DDIT3 [PMID 14738173, 17709599]; EP300 [PMID 14738173, 30409902]; ESRRA [PMID 14738173, 20351196]; HIF1A [PMID 14738173, 30409902]; HPGD [PMID 14738173, 25526675]; IL12A [PMID 11369638, 14738173]; IL12B [PMID 11369638, 14738173]; IL13 [PMID 14738173, 15788148]; IL4 [PMID 14738173, 15788148]; IL5 [PMID 14738173, 15788148]; IL6 [PMID 14738173, 15379866, 20388727, 21533553, 21803157]; MMP9 [PMID 14738173, 19880272]; NR2F2 [PMID 14738173, 19001523].
ACE changes the state of NR5A1 [PMID 14738173, 19001523]; PARP1 [PMID 14738173, 19289254]; PTGDR [PMID 9579725, 14738173, 27636113]; PTGER1 [PMID 14738173, 20335389]; PTGER2 [PMID 14738173, 27636113, 30102254]; PTGER3 [PMID 14738173, 17242161, 30102254]; PTGS2 [PMID 12164941, 14738173]; PTK2 [PMID 12837940, 14738173, 16396944]; SIRT1 [PMID 14738173, 30409902]; STAR [PMID 14738173, 19001523]; TNF [PMID 14738173, 15379866, 20388727, 21803157, 21913898, 25866079]; TP53 [PMID 14738173, 18446786]; VEGFA [PMID 14738173, 18832182]; WT1 [PMID 14738173, 19001523].
ACE controls production of prostaglandin E2 [PMID 14738173]; prostaglandin I2 [PMID 14738173].
ACE has its expression controlled by AGT; ERN1 [PMID 28973481]; HIF1A [PMID 28973481]; VEGFA; XBP1 [PMID 28973481].
ACE is affected by (+)-trans-(S)-allethrin [PMID 32097678]; (-)-epigallocatechin 3-gallate; 1,10-phenanthroline [PMID 19502547]; Glucose [PMID 16452552, 29266779, 31655124]; L-ascorbic acid [PMID 28544013]; Lasiocarpine [PMID 30465738]; N-benzyloxycarbonyl-L-leucyl-L-leucyl-L-leucinal [PMID 20454656]; NS-398 [PMID 11158990]; Nicotine [PMID 11166759]; Zinc deficiency [PMID 17114810]; atrazine [PMID 18585445]; benazepril [PMID 8359184, 15315341, 16364833]; benzo[a]pyrene [PMID 21839799, 27901495, 32234424]; bisphenol A [PMID 24534842, 27622962, 37392660, 38027817]; boric acid [PMID 28544013]; bortezomib [PMID 20454656]; captopril [PMID 26851370, 34116102, 34352275]; carvedilol [PMID 15071347]; chelator [PMID 22200082]; enalapril [PMID 9175058, 15728788, 15816410, 16327016, 20679179, 28973481]; enalaprilat dihydrate [PMID 16452552]; ethylbenzene [PMID 26018793]; ethylenediaminetetraacetic acid [PMID 28544013]; herbimycin [PMID 11158990]; indometacin [PMID 11158990].
ACE is affected by lisinopril dihydrate [PMID 22200082]; losartan [PMID 28578904, 33007385]; nicotianamine [PMID 26106051]; omapatrilat [PMID 11762555]; phorbol 13-acetate 12-myristate [PMID 11158990, 15071347]; quinapril hydrochloride [PMID 8227822, 15728788]; raloxifene hydrochloride [PMID 15849065]; ramipril [PMID 3034026, 10543928]; rebaudioside A [PMID 31655124]; sodium arsenite [PMID 28973481, 29301061, 32844245, 32991915]; steviol [PMID 31655124]; stevioside [PMID 31655124]; sunitinib [PMID 31533062]; testosterone [PMID 33359661]; toluene [PMID 26018793]; triclosan [PMID 30510588]; valproic acid [PMID 29154799]; xylene [PMID 26018793]; zinc sulfate [PMID 28544013].
ACE is in a complex with HIF1A; XBP1.